# ZAC, ADP-ribosylation factor GTPase-activating protein AGD12 (Arabidopsis thaliana)

Lipid-related gene in the LIPID MAPS Proteome Database (LMP009799). Gene ID 827864. UniProt Q9FVJ3.

Synonyms: AGD12; ARF-GAP domain 12; ZAC
Summary: ADP-ribosylation factor GTPase-activating protein containing zinc finger and C2 domains and a novel PI-3-P-binding protein region. Binds PI-3-P. Highest expression levels in flowering tissue, rosettes and roots. A member of ARF GAP domain (AGD), A thaliana has 15 members, grouped into four classes.
Function: GTPase-activating protein (GAP) for ADP ribosylation factor (ARF). Binds phosphatidylinositol 3-monophosohate (PI-3-P) and anionic phospholipids.
Similarity: Contains 1 Arf-GAP domain. {ECO:0000255 PROSITE- ProRule:PRU00288}.
Similarity: Contains 1 C2 domain. {ECO:0000255 PROSITE- ProRule:PRU00041}.
Subcellular Location: Golgi apparatus {ECO:0000269 PubMed:11202441}. Cell membrane {ECO:0000269 PubMed:11202441}.
Tissue Specificity: Expressed in roots, leaves, flowers and siliques. Low levels of expression in seeds and stems. {ECO:0000269 PubMed:11202441}.
KEGG pathways: Endocytosis
GO function: ARF GTPase activator activity (IDA); phospholipid binding (IDA); zinc ion binding (IEA)
GO process: intracellular protein transport (TAS); positive regulation of GTPase activity (IDA); regulation of ARF GTPase activity (IEA)
GO component: Golgi apparatus (IDA); plasma membrane (IDA); vacuole (IDA)
Domains: Arf GTPase activating protein; C2 domain